# The Outer Membrane Receptor (OMR) Family (TC 1.B.14) (part 2 of 2)

Transporter Classification Database family. Class 1: Channels/Pores; subclass 1.B: β-Barrel Porins. Superfamily: Outer Membrane Pore-forming Protein I (OMPP-I) Superfamily. 140 transport systems.

1.B.14.4.2  Cu2+-transporting, outer membrane protein, NosA Gram-negative bacteria NosA of Pseudomonas stutzeri
  Substrates: copper(2+)
  Protein: Q00620 - NosA - Pseudomonas stutzeri (Pseudomonas perfectomarina) - 1 TMS - Cell outer membrane
  PMIDs: 1885521
  Pfam: PF07715, PF00593

1.B.14.4.3  TonB-dependent receptor/channel for substrate uptake across the outer membrane of 656 aas
  Example: Receptor of E. coli
  Substrates: molecule
  Protein: AID78345 - AID78345.1 TonB-dependent receptor - Escherichia coli Nissle 1917

1.B.14.5.1  HasR receptor-HasA haemophore heme receptor complex (HasA, an extracellular heme binding protein, binds one heme and transfers it directly to HasR, which uses HasB (2.C.1.1.2) (a TonB homologue) instead of TonB (2.C.1.1.1) for energization) (Benevides-Matos et al., 2008; Izadi-Pruneyre et al., 2006; Lefèvre et al., 2008; Benevides-Matos and Biville, 2010). A signaling domain in HasR interacts with a partially unfolded periplasmic domain of an antisigma factor, HasS, to control transcription by an ECF sigma factor (Malki et al. 2014). The HasR domain responsible for signal transfer is highly flexible in two stages of signaling, extends into the periplasm at about 70 to 90 A from the HasR beta-barrel and exhibits local conformational changes in response to the arrival of signaling activators (Wojtowicz et al. 2016). Studies revealed a previously unidentified network of HasR-HasB protein-protein interactions in the periplasm (Somboon et al. 2024).
  Example: HasR-HasA of Serratia marcescens [Gram-negative bacteria]
  Substrates: ferroheme b
  Proteins: hasA (Q54450) - Hemophore HasA - Serratia marcescens; Q79AD2 - HasR protein - Serratia marcescens
  Structures: 3CSL, 3CSN, 3DDR, 1B2V, 1DK0, 1DKH, 1YBJ, 2CN4, 2UYD, 2M5J, 5C58
  PMIDs: 7937909, 9188703, 9171402, 10360351, 10966573
  Pfam: PF06438

1.B.14.5.2  The heme receptor HxuC (PA1302) serves as a pyocin M4 (Colicin M-type; PaeM4) target at the cellular surface.
  Example: HxuC of Pseudomonas aeruginosa
  Substrates: ferroheme b
  Protein: V6AI72 - Putative heme utilization protein - Pseudomonas aeruginosa MH27 - 1 TMS - Cell outer membrane

1.B.14.6.1  SusC receptor/porin for maltooligosaccharides (up to maltoheptaose). Forms a complex with and functions with SusD porin (TC# 8.A.46.1.1) as well as SusE and SusF porins (TC#s 1.B.38.1.1 and 1.2) as well as the SusG α-amylase (TC#8.A.9.1.3). These proteins are all involved in starch utilization (Shipman et al. 2000; Reeves et al. 1997; Cho and Salyers 2001; Foley et al. 2018).
  Example: SusC of Bacteroides thetaiotaomicron [Gram-negative bacteria]
  Substrates: maltooligosaccharide
  Protein: susC (Q45780) - TonB-dependent receptor SusC - Bacteroides thetaiotaomicron (strain ATCC 29148 / DSM 2079 / JCM 5827 / CCUG 10774 / NCTC 10582 / VPI-5482 / E50) - 1 TMS - Cell outer membrane
  PMIDs: 8550519
  Pfam: PF07715, PF00593

1.B.14.6.2  The Omp200 porin complex (consists of Omp121 [an OMR family member] and Omp71 [a protein nonhomologous to other proteins in the databases])Gram-negative bacteriaOmp121/Omp71 complex of Bacteroides fragilis
  Substrates: molecule
  Protein: Q93TH9 - Omp121 - Bacteroides fragilis - 1 TMS - Cell outer membrane
  PMIDs: 11867216, 15466707
  Pfam: PF07715, PF00593

1.B.14.6.3  Outer membrane porin required for intercellular signalling via C-signal (CsgA), Oar (Bhat et al. 2011).
  Example: Oar of Myxococcus xanthus [Proteobacteria]
  Substrates: molecule
  Protein: oar (P38370) - TonB-dependent transporter Oar - Myxococcus xanthus - 1 TMS - Cell outer membrane / Peripheral membrane protein

1.B.14.6.4  TonB-dependent outer membrane porin/receptor, Oar
  Example: Oar of Stenotrophomonas maltophila [Proteobacteria]
  Substrates: molecule
  Protein: B2FKT9 - Putative TonB outer membrane protein oar family - Stenotrophomonas maltophilia (strain K279a) - 1 TMS

1.B.14.6.5  TonB-dependent outer membrane receptor of 792 aas.
  Example: TonB receptor of Bacteroides caccae [Bacteroidetes]
  Substrates: molecule
  Protein: A5ZGZ4 - TonB-dependent receptor - Bacteroides caccae ATCC 43185 - Cell outer membrane

1.B.14.6.6  TonB-dependent receptor of 970 aas
  Example: TonB receptor of Leptospira interrogans [Spirochaetes]
  Substrates: molecule
  Protein: Q8F853 - Putative uncharacterized protein - Leptospira interrogans serogroup Icterohaemorrhagiae serovar Lai (strain 56601) - 2 TMS - Cell outer membrane

1.B.14.6.7  TonB-dependent receptor
  Example: TonB receptor of Pedobacter heparinus [Bacteroidetes]
  Substrates: molecule
  Protein: C6XVY5 - TonB-dependent receptor - Pedobacter heparinus (strain ATCC 13125 / DSM 2366 / NCIB 9290) - 1 TMS

1.B.14.6.8  Putative OMR (DUF4480) of 709 aas and one N-terminal TMS. The first 120 residues show sequence similarity with TC#1.B.14.6.2.
  Example: Putative OMR of Bacteroides fragilis [Bacteroidetes]
  Substrates: molecule
  Protein: Q64VG5 - Uncharacterized protein - Bacteroides fragilis (strain YCH46) - 1 TMS

1.B.14.6.9  Putative OMR (DUF4480) of 828 aas, and N-terminal TMS and 32 predicted TM β-strands.
  Example: Putative OMR of Croceibacter atlanticus [Bacteroidetes]
  Substrates: molecule
  Protein: A3UAU5 - Uncharacterized protein - Croceibacter atlanticus (strain ATCC BAA-628 / HTCC2559 / KCTC 12090) - 1 TMS

1.B.14.6.10  DUF4480 putative OMR of 835 aas.
  Example: OMR of Capnocytophaga canimorsus [Bacteroidetes]
  Substrates: molecule
  Protein: F9YSZ3 - Uncharacterized protein - Capnocytophaga canimorsus (strain 5) - 1 TMS

1.B.14.6.11  OMR (DUF4480) of 976 aas
  Example: OMR of Zobellia galactanivorans [Bacteroidetes]
  Substrates: molecule
  Protein: G0LBU8 - TonB-dependent Transducer - Zobellia galactanivorans (strain DSM 12802 / CIP 106680 / NCIMB 13871 / Dsij) - 1 TMS - Cell outer membrane

1.B.14.6.12  OMR (DUF4480) of 775 aas
  Example: OMR of Saprospira grandis [Bacteroidetes]
  Substrates: molecule
  Protein: H6L5X3 - TonB-dependent receptor plug - Saprospira grandis (strain Lewin) - Cell outer membrane

1.B.14.6.13  SusC homologue of 940 aas. Functions with SusD homolgoue TC# 8.A.46.1.2.
  Example: SusC homologue of Bacteroides thetaiotaomicron [Bacteroidetes]
  Substrates: molecule
  Protein: Q8A8X1 - SusC homolog - Bacteroides thetaiotaomicron (strain ATCC 29148 / DSM 2079 / NCTC 10582 / E50 / VPI-5482) - Cell outer membrane

1.B.14.6.14  Putative porin of 830 aas and 16 predicted TMSs. The β-barrel domain is the N-terminal ~250 aas which corresponds to the DUF4480 or Peptidase M14NE family in Pfam. The large hydrophilic C-terminal domain is of unknown function.
  Example: Putative porin of Aequorivita sublithincola [Bacteroidetes]
  Substrates: molecule
  Protein: I3YT95 - Uncharacterized protein - Aequorivita sublithincola (strain DSM 14238 / LMG 21431 / ACAM 643 / 9-3) - 1 TMS

1.B.14.6.15  TonB-dependent collagenase (proteinase) of 1047 aas (Bhattacharya et al. 2017). The primary pathogen of the Great Barrier Reef sponge, Rhopaloeides odorabile, identified as a unique strain (NW4327) of Pseudoalteromonas agarivorans. It produces collagenases which degrade R. odorabile skeletal fibers.
  Example: Collagenase of Pseudoalteromonas agarivolans NW4327 (a marine sponge parasite)
  Protein: WP_024031917.1 - TonB-dependent receptor - Pseudoalteromonas sp. NW 4327 - 1 TMS

1.B.14.6.16  Possible Iron receptor, RagA of 1036 aas. Its gene forms part of a small operon which may have arisen via horizontal gene transfer into the genome. The 55 kDa antigen (RagB; TC# 8.A.46.3.5), encoded within the same operon, may act in concert at the surface of the bacterium to facilitate active transport, mediated through the periplasmic spanning protein, TonB (Curtis et al. 1999). The genetic and functional diversity of Porphyromonas gingivalis survival factor, RagAB have been studied (Montz et al. 2025).
  Example: RagAB of Porphyromonas gingivalis
  Protein: BAE20199 - BAE20199.1 RagA protein - Porphyromonas gingivalis

1.B.14.6.17  SusC of 1041 aas and 1 N-terminal TMS (Joglekar et al. 2018).
  Example: SusC of Bacteroides thetaiotaomicron
  Protein: susC(lev) (Q8A6W3) - TonB-dependent receptor SusC(lev) - Bacteroides thetaiotaomicron (strain ATCC 29148 / DSM 2079 / JCM 5827 / CCUG 10774 / NCTC 10582 / VPI-5482 / E50) - 1 TMS - Cell outer membrane
  Structures: 5T3R, 5T4Y

1.B.14.6.18  TonB-dependent receptor/transporter of 909 aas
  Example: Receptor of Granulicella mallensis
  Protein: WP_014264096.1 - TonB-dependent receptor - Granulicella mallensis - 1 TMS

1.B.14.6.19  
  Protein: OIQ46922.1

1.B.14.6.20  
  Protein: EXG77881.1

1.B.14.7.1  CjrC outer membrane receptor of 753 aas. It is iron and temperature regulated, and functions with CjrB, a distant TonB homologue (TC# 2.C.1.1.3). Together these two proteins are required for uptake of colicin J in Shigella and enteroinvasive E. coli strains (Smajs and Weinstock 2001).
  Example: CjrC of E. coli [Proteobacteria]
  Protein: Q1R209 - Putative outer membrane colicin Js receptor - Escherichia coli (strain UTI89 / UPEC) - Cell outer membrane

1.B.14.7.2  Probable TonB-dependent receptor NMB1497
  Example: NMB1497 of Neisseria meningitidis [Bacteria]
  Substrates: molecule
  Protein: NMB1497 (Q7DDB6) - Probable TonB-dependent receptor NMB1497 - Neisseria meningitidis serogroup B (strain ATCC BAA-335 / MC58) - Cell outer membrane / Peripheral membrane protein
  PMIDs: 10710307, 17038831
  Pfam: PF07715, PF00593

1.B.14.7.3  Probable TonB-dependent receptor HI_1217
  Example: HI_1217 of Haemophilus influenzae [Bacteria]
  Substrates: molecule
  Protein: HI_1217 (P45114) - Probable TonB-dependent receptor HI_1217 - Haemophilus influenzae (strain ATCC 51907 / DSM 11121 / KW20 / Rd) - 1 TMS - Cell outer membrane / Peripheral membrane protein
  PMIDs: 7542800, 10675023
  Pfam: PF07715, PF00593

1.B.14.8.1  Putative salicin/arbutin (aromatic β-glucoside) receptor, SalC Gram-negative bacteria SalC of Azospirillum irakense
  Substrates: salicin, hydroquinone O-beta-D-glucopyranoside
  Protein: Q9LAE4 - SalC - Azospirillum irakense - Cell outer membrane
  PMIDs: 10954090
  Pfam: PF07715, PF00593

1.B.14.8.2  The iron (Fe3+) · pyridine-2,6-bis(thiocarboxylic acid) (PDTC) receptor, PdtK. Functions with the MFS carrier, PdtE (TC #2.A.1.55.1) (Leach and Lewis, 2006).Gram-negative bacteriaPdtK of Pseudomonas putida (ABC68350)
  Substrates: thiocarboxylic acid
  Protein: Q2M5P4 - PdtK - Pseudomonas putida - Cell outer membrane
  PMIDs: 14756880
  Pfam: PF07715, PF00593

1.B.14.8.3  Vibriobactin receptor, VuiA or VuuA of 687 aas and 1 N-terminal TMS. There is conserved, global coordinate iron regulation in V. cholerae by the Fur transcription factor, responsive to iron (Butterton et al. 1992). V. cholerae synthesizes and uses the catechol siderophore vibriobactin and also uses siderophores secreted by other species, including enterobactin produced by E. coli (Wyckoff et al. 2015). ViuB, a putative V. cholerae siderophore-interacting protein (SIP), functionally substituted for the E. coli ferric reductase YqjH, which promotes the release of iron from the siderophore in the bacterial cytoplasm. In V. cholerae, ViuB is required for the use of vibriobactin but is not required for the use of MECAM, fluvibactin, ferrichrome, or the linear derivatives of enterobactin, all substrates of ViuA (Wyckoff et al. 2015).
  Example: ViuA of Vibrio cholerae serotype O1 [Bacteria]
  Protein: viuA (A5F661) - Ferric vibriobactin receptor ViuA - Vibrio cholerae serotype O1 (strain ATCC 39541 / Classical Ogawa 395 / O395) - 1 TMS - Cell outer membrane
  PMIDs: 1317381, 19115014
  Pfam: PF07715

1.B.14.8.4  The thiamine receptor (SO2715) (energized by TonB/ExbBD) (Rodionov et al. 2002)
  Example: SO2715 of Shewanella oneidensis (Q8EDM8) [Proteobacteria]
  Substrates: thiamine(1+)
  Protein: Q8EDM8 - TonB-dependent receptor - Shewanella oneidensis (strain MR-1) - 1 TMS - Cell outer membrane

1.B.14.8.5  TonB-dependent receptor of 726 aas.
  Example: Receptor of Colwellia psychrerythraea [Proteobacteria]
  Substrates: molecule
  Protein: Q48AX5 - TonB-dependent receptor - Colwellia psychrerythraea (strain 34H / ATCC BAA-681) - Cell outer membrane

1.B.14.8.6  The (thio)quinolobactin receptor, QbsI, of 669 aa
  Example: QbsI of Pseudomonas fluorescens [Proteobacteria]
  Protein: Q84HG2 - QbsI - Pseudomonas fluorescens - Cell outer membrane

1.B.14.8.7  FyuA Fe3+-yersiniabactin and pesticin (Psn; a bacteriocin) receptor and uptake protein of 673 aas. It contributes to biofilm formation and infection (Hancock et al., 2008). It is similar to FrpA, an outer membrane protein involved in piscibactin secretion in Vibrio anguillarum (Lages et al. 2022).
  Example: FyuA of Yersinia enterocolitica (P0C2M9) [Gram-negative bacteria]
  Substrates: Yersiniabactin
  Protein: fyuA (P0C2M9) - Pesticin receptor - Yersinia enterocolitica - Cell outer membrane
  Structures: 4epa
  PMIDs: 7984105, 7730256, 11705959
  Pfam: PF07715, PF00593

1.B.14.9.1  RhtA Rhizobactin 1021 (siderophore) receptor/porin Gram-negative bacteria RhtA of Sinorhizobium meliloti
  Protein: rhtA (Q9Z3Q5) - Rhizobactin receptor - Rhizobium meliloti (strain 1021) (Ensifer meliloti) (Sinorhizobium meliloti) - Cell outer membrane
  PMIDs: 11274118, 11481432
  Pfam: PF07715, PF00593

1.B.14.9.2  Acr ferric achromobactin (hydroxycarboxylate siderophore) receptor/porin (Franza et al., 2005)Gram-negative bacteriaAcr of Erwinia chrysanthemi (AAL14566)
  Protein: Q93AT9 - Acr (Fragment) - Erwinia chrysanthemi - Cell outer membrane
  Pfam: PF00593

1.B.14.9.3  The ferric ferrichrome/aerobactin receptor/porin, IutA (Forman et al., 2007)
  Example: Bacteria IutA of Yersinia pestis (Q7CGN6)
  Protein: Q7CGN6 - Aerobactin OM receptor aka IutA - Yersinia pestis - Cell outer membrane
  PMIDs: 12142430, 11586360, 15368893
  Pfam: PF07715, PF00593

1.B.14.9.4  Putative TonB-dependent heme receptor
  Example: TonB-dependent heme receptor of Campylobacter jejuni [Proteobacteria]
  Substrates: ferroheme b
  Protein: H8BDK1 - TonB-dependent heme receptor - Campylobacter jejuni subsp. jejuni 110-21 - Cell outer membrane

1.B.14.9.5  TonB-dependent receptor of 700 aas, YncD, a probable iron transporter/receptor in the outer membrane. Deletion of the orthologous yncD genes in Salmonella strains leads to attenuated strains, potentially useful for vaccine development (Xiong et al. 2012; Xiong et al. 2015). Its synthesis is depressed by inclusion of high glucose concentrations in the medium (Yang et al. 2011). YncD is a receptor for a T1-like Escherichia coli phage named vB_EcoS_IME347 (IME347) (Li et al. 2018).
  Example: YncD of E. coli
  Substrates: iron(3+)
  Protein: pqqU (P76115) - Pyrroloquinoline quinone transporter - Escherichia coli (strain K12) - Cell outer membrane / Peripheral membrane protein
  Structures: 6V81

1.B.14.9.6  SchT (IutA) is capable of using dihydroxamate xenosiderophores, either ferric schizokinen (FeSK) or a siderophore of the filamentous cyanobacterium Anabaena variabilis ATCC 29413 (SAV), as the sole source of iron in a TonB-dependent manner (Obando S et al. 2018). Functions with the ABC uptake system having the TC# 3.A.1.14.24.
  Example: SchT of Synechocystis sp. PCC 6803
  Substrates: Fe(III)-complexed hydroxamate siderophore, Fe(III)-complexed siderophore
  Protein: P72594 - Ferric aerobactin receptor - Synechocystis sp. (strain PCC 6803 / Kazusa) - 1 TMS - Cell outer membrane

1.B.14.9.7  
  Protein: akg47063.1

1.B.14.10.1  Heme/hemoglobin receptor, HmuR (also binds the Cu2+, Zn2+ and Fe2+ derivatives of protoporphyrin IX). Functions with the O.M. heme binding lipoprotein, HmuY (AAQ66587; Olczak et al., 2007).Gram-negative bacteriaHmuR of Porphyromonas gingivalis
  Substrates: ferroheme b
  Protein: P95494 - HmuR - Porphyromonas gingivalis (Bacteroides gingivalis) - 5 TMS - Cell outer membrane
  PMIDs: 10496872
  Pfam: PF07715, PF00593

1.B.14.10.2  TonB-dependent receptor
  Example: TonB receptor of Myxococcus xanthus [Proteobacteria]
  Substrates: molecule
  Protein: MXAN_RS06365 (Q1DCQ0) - Putative tonB dependent receptor - Myxococcus xanthus (strain DK 1622) - Cell outer membrane

1.B.14.10.3  TonB-dependent receptor
  Example: TonB recpetor of Myxocuccus xanthus [Proteobacteria]
  Substrates: molecule
  Protein: Q1CZJ4 - TonB-dependent receptor - Myxococcus xanthus (strain DK 1622) - 1 TMS - Cell outer membrane

1.B.14.10.4  Putative TonB-dependent receptor
  Example: OMR of Gloeobacter violaceus [Cyanobacteria]
  Substrates: molecule
  Protein: Q7NL22 - Glr1304 protein - Gloeobacter violaceus (strain PCC 7421) - Cell outer membrane

1.B.14.10.5  Probable TonB-dependent long chain alkane receptor of 699 aas (Gregson et al. 2018).
  Example: TonB-dependent receptor of Thalassolituus oleivorans
  Substrates: long-chain alkane
  Protein: M5DNH1 - TonB-dependent receptor, plug - Thalassolituus oleivorans MIL-1 - 1 TMS - Cell outer membrane

1.B.14.10.6  Cobalt cation concentration sensitive Btu-like system, Btu1, of 698 aas and 1 N-terminal TMS. It facilitates cobalamin uptake in Anabaena sp. PCC 7120 (Graf et al. 2024). The regulation by cobalt and cobalamin as well as their uptakes are described for Anabaena sp. PCC 7120, a model filamentous heterocyst-forming cyanobacterium. Anabaena contains at least three cobalamin riboswitches in its genome, for one of which the functionality was confirmed (Graf et al. 2024). Two outer membrane-localized cobalamin TonB-dependent transporters, namely BtuB1 and BtuB2, were identified. BtuB2 is important for fast uptake of cobalamin under conditions with low external cobalt, whereas BtuB1 appears to function in cobalamin uptake under conditions of sufficient cobalt supply. While the general function is comparable, the specific function of the two genes differs and mutants thereof show distinct phenotypes. The uptake of cobalamin depends further on the TonB and a BtuFCD machinery, as mutants of tonB3 and btuD show reduced cobalamin uptake rates.
  Example: BtuB1 of Anabaena sp. PCC 7120
  Substrates: cobalamin
  Protein: BAB75009.1 - all3310 - Nostoc sp. PCC 7120 = FACHB-418 - 1 TMS

1.B.14.11.1  The Nickel (Ni2+) receptor (FrpB4; Hp1512) of 877 aas. Energized by the TonB/ExbBD complex (Schauer et al., 2007). Capable of binding both haem and haemoglobin but shows greater affinity for haem. The mRNA levels of frpB1 were repressed by iron and lightly modulated by haem or haemoglobin. Overexpression of the frpB1 gene supported cellular growth when haem or haemoglobin were supplied as the only iron source (Carrizo-Chávez et al. 2012).
  Example: FrpB4 of Helicobacter pylori (Q9ZJA8) [Bacteria, Proteobacteria]
  Substrates: nickel(2+), iron(3+), hemoglobin, heme
  PMIDs: 9923682

1.B.14.12.1  The TonB-dependent maltooligosaccharide OM receptor/porin, MalA (Lohmiller et al., 2008).BacteriaMalA of Caulobacter crescentus (Q9A608)
  Substrates: maltooligosaccharide
  Protein: Q9A608 - TonB-dependent receptor - Caulobacter crescentus (Caulobacter vibrioides) - 1 TMS - Cell membrane / Multi-pass membrane protein
  PMIDs: 11259647
  Pfam: PF07715

1.B.14.12.2  The N-acetyl glucosamine/chitin oligosaccharide OM receptor porin, NagA (Eisenbeis et al., 2008).BacteriaNagA of Caulobacter crescentus (Q9AAZ6)
  Substrates: N-acetyl-beta-D-glucosamine
  Protein: Q9AAZ6 - CC_0446 aka TonB-dependent receptor - Caulobacter crescentus GN=CC_0446 PE=3 SV=1 - 1 TMS - Cell outer membrane
  PMIDs: 11259647
  Pfam: PF07715, PF00593

1.B.14.12.3  TonB-dependent receptor
  Example: TonB-dependent receptor of Myxococcus xanthus [Proteobacteria]
  Substrates: molecule
  Protein: MXAN_RS01335 (Q1DFM0) - TonB-dependent receptor - Myxococcus xanthus (strain DK 1622) - 1 TMS - Cell outer membrane

1.B.14.13.1  TonB-dependent receptor of 763 aas
  Example: Receptor of Xanthomonas campestris [Proteobacteria]
  Substrates: molecule
  Protein: Q8P5Q7 - TonB-dependent receptor - Xanthomonas campestris pv. campestris (strain ATCC 33913 / NCPPB 528 / LMG 568) - 1 TMS - Cell outer membrane

1.B.14.14.1  The thiamine receptor (BT2390) (energized by TonB/ExbBD) (Rodionov et al. 2002).
  Example: BT2390 of Bacteroides thetaiotaomicron (Q8A552) [Bacteroidetes]
  Substrates: thiamine(1+)
  Protein: Q8A552 - Putative TonB-dependent transmembrane receptor - Bacteroides thetaiotaomicron (strain ATCC 29148 / DSM 2079 / NCTC 10582 / E50 / VPI-5482)

1.B.14.15.1  Putative porin of the DUF4289 family; 655 aas and 32 putative transmembrane beta strands.
  Example: PP of Psychroflexus torquis [Bacteroidetes]
  Substrates: molecule
  Protein: K4ID81 - DUF4289 superfamily protein - Psychroflexus torquis (strain ATCC 700755 / ACAM 623)

1.B.14.15.2  Putative porin of 776 aas
  Example: PP of Provotella ruminicola [Bacteroidetes]
  Substrates: molecule
  Protein: D5ESR8 - Putative uncharacterized protein - Prevotella ruminicola (strain ATCC 19189 / JCM 8958 / 23)

1.B.14.15.3  Putative porin of 631 aas
  Example: PP of Amoebophilus asiaticus [Bacteroidetes]
  Substrates: molecule
  Protein: B3ERI9 - Uncharacterized protein - Amoebophilus asiaticus (strain 5a2)

1.B.14.15.4  Putative DUF4289 family porin of 687 aas
  Example: PP of Niastella koreensis [Bacteroidetes]
  Substrates: molecule
  Protein: G8TQP6 - Uncharacterized protein - Niastella koreensis (strain DSM 17620 / KACC 11465 / GR20-10) - 1 TMS

1.B.14.15.5  Putative porin of 627 aas
  Example: PP of Melioribacter roseus [Bacteroidetes]
  Substrates: molecule
  Protein: I7A424 - Uncharacterized protein - Melioribacter roseus (strain P3M)

1.B.14.15.6  Putative porin of 650 aas
  Example: PP of Ignavibacterium album [Ignavibacteriae]
  Substrates: molecule
  Protein: I0AGB1 - Uncharacterized protein - Ignavibacterium album (strain DSM 19864 / JCM 16511 / NBRC 101810 / Mat9-16)

1.B.14.15.7  Putative porin of 621 aas
  Example: PP of Cryptocercus punctulatus [Bacteroidetes]
  Substrates: molecule
  Protein: G8LS65 - Uncharacterized protein - Blattabacterium sp. (Cryptocercus punctulatus) str. Cpu - 2 TMS

1.B.14.16.1  DUF940 homologue of 720 aas, one signal sequence and 30 putative β-strands. Homologous to proteins designated YmcA, WbfB and YjbH.
  Example: DUF940 homologue of Protochlamydia amoebophila [Chlamydiae]
  Substrates: molecule
  Protein: Q6MF32 - Putative uncharacterized protein - Protochlamydia amoebophila (strain UWE25) - 1 TMS

1.B.14.16.2  DUF940 homologue of 953 aas, one N-terminal signal sequence and 30 putative beta strands.
  Example: DUF940 homologue of Chromobacterium violaceum [Proteobacteria]
  Protein: CV_RS03785 (Q7NZZ5) - Putative uncharacterized protein - Chromobacterium violaceum (strain ATCC 12472 / DSM 30191 / JCM 1249 / NBRC 12614 / NCIMB 9131 / NCTC 9757) - 1 TMS

1.B.14.16.3  DUF940 homologue of 689 aas, one N-terminal signal sequence and 28 putative TM β-strands.
  Example: DUF940 homologue of Psychromonas ingrahamii [Proteobacteria]
  Protein: A1SUT6 - Uncharacterized protein - Psychromonas ingrahamii (strain 37)

1.B.14.16.4  DUF940 homologue of 940 aas, one N-terminal signal sequence and 32 putative TM β-strands.
  Example: DUF940 homologue of E. coli [Proteobacteria]
  Protein: D8EPC3 - DUF940 family - Escherichia coli MS 107-1 - 1 TMS

1.B.14.16.5  DUF940 homologue of 716 aas with one N-terminal signal sequence and 27 putative beta strands.
  Example: DUF940 homologue of Parachlamydia acanthamoebae [Chlamydiae]
  Protein: F8KVC6 - Uncharacterized protein - Parachlamydia acanthamoebae (strain UV7) - 1 TMS

1.B.14.16.6  DUF940 homologue of 718 aas, an N-terminal signal sequence and 33 putative beta strands.
  Example: DUF940 homologue of Photobacterium angustum [Proteobacteria]
  Protein: Q1ZRT3 - Putative uncharacterized protein - Photobacterium angustum (strain S14 / CCUG 15956)

1.B.14.16.7  Putative polysaccharide exporter of 690 aas and 34 predicted TMSs, WbfB. Encoded in a gene cluster with polysaccharide biosynthetic enzymes and a putative periplasmic polysaccharide export protein.
  Example: Putative OMR concerned with polysaccharide export of Syntrophus aciditrophicus [Proteobacteria]
  Substrates: polysaccharide
  Protein: Q2LWK9 - WbfB protein - Syntrophus aciditrophicus (strain SB) - 1 TMS

1.B.14.16.8  Putative polysaccharide/glycolipid/glycoprotein export receptor of 736 aas and 30 predicted β-strands, WbfB. The gene encoding this protein is in a cluster with UDP-N-acetyl D-quinovosamine -4 epimerase.
  Example: Putative exporter of Vibrio anguillarum [Proteobacteria]
  Substrates: glycoprotein, glycolipid, polysaccharide
  Protein: F7YJH3 - WbfB - Vibrio anguillarum (strain ATCC 68554 / 775)

1.B.14.16.9  Putative lipopolysaccharide export receptor, WbfB. It is encoded in a gene cluster with LPS biosynthetic genes.
  Example: WbfB of Vibrio parahaemolyticus [Proteobacteria]
  Substrates: lipopolysaccharide
  Protein: S5JA85 - WbfB protein - Vibrio parahaemolyticus O1:K33 str. CDC_K4557

1.B.14.16.10  Putative LPS exporter receptor, OtuG. It's gene is in a cluster with several LPS biosynthetic enzymes.
  Example: OtuG of Vibrio parahaemolyticus [Proteobacteria]
  Substrates: lipopolysaccharide
  Protein: Q87T55 - Putative OtnG protein - Vibrio parahaemolyticus serotype O3:K6 (strain RIMD 2210633)

1.B.14.16.11  OMR of 698 aas and 1 N-terminal TMS, GlfD or YmcA. Probably involved in capsular polysaccharide export (Peleg et al. 2005).
  Example: GlfD of E. coli
  Protein: gfcD (P75882) - Uncharacterized lipoprotein GfcD - Escherichia coli (strain K12) - Cell membrane / Lipid-anchor

1.B.14.17.1  Uncharacterized protein of 922 aas
  Example: UP of Dyadobacter fermentans [Bacteroidetes]
  Protein: C6VV84 - Uncharacterized protein - Dyadobacter fermentans (strain ATCC 700827 / DSM 18053 / NS114) - 1 TMS

1.B.14.17.2  Putative Planctomycetes OMR of 799 aas
  Example: Putative OMR of Planctomyces brasiliensis [Planctomycetes]
  Substrates: molecule
  Protein: F0SI03 - Uncharacterized protein - Planctomyces brasiliensis (strain ATCC 49424 / DSM 5305 / JCM 21570 / NBRC 103401 / IFAM 1448)

1.B.14.17.3  Putative Planctomycetes OMR of 1101 aas
  Example: Putative OMR of Isosphaera pallida [Planctomycetes]
  Substrates: molecule
  Protein: E8QX74 - Uncharacterized protein - Isosphaera pallida (strain ATCC 43644 / DSM 9630 / IS1B) - 1 TMS

1.B.14.17.4  Uncharacterized protein of 1055 aas
  Example: UP of Lentisphaera araneosa [Lentisphaerae]
  Protein: A6DJS4 - Uncharacterized protein - Lentisphaera araneosa HTCC2155

1.B.14.18.1  Putative Verucomicrobial OMP of 676 aas
  Example: Putative OMR of Optutus terrae [Verucomicrobia]
  Substrates: molecule
  Protein: B1ZTY2 - Uncharacterized protein - Opitutus terrae (strain DSM 11246 / PB90-1) - 1 TMS

1.B.14.18.2  Uncharacterized OM channel superfamily member of 791 aas
  Example: UP of Pedosphaera parvula [Verrucomicrobia]
  Substrates: molecule
  Protein: B9XJY0 - Planctomycete cytochrome C - Pedosphaera parvula (strain Ellin514) - 1 TMS

1.B.14.19.1  Putative TonB-dpenedent receptor of 790 aas, YddB. It is encoded by a gene adjacent to the YddA-encoding gene (TC# 3.A.1.203.11). YddA is a probable fatty acid exporter. the yddB gene is adjacent to a gene encoding a putative Zn2+ protease, PqqL.
  Example: YddB of E. coli
  Protein: yddB (P31827) - Uncharacterized protein YddB - Escherichia coli (strain K12)
  Structures: 6OFR

1.B.14.19.2  TonB-dependent receptor of 843 aas.
  Example: Receptor of Rhodobacter capsulatus
  Protein: WP_023919824.1 - TonB-dependent receptor - Rhodobacter capsulatus

1.B.14.19.3  TonB-dependent receptor/transporter of 834 aas.
  Example: Receptor of Verrucomicrobiaceae bacterium
  Protein: MBJ06527.1 - hypothetical protein CMO40_05315 - Verrucomicrobiaceae bacterium